PRKG2 (protein kinase cGMP-dependent 2)
Oryctolagus cuniculus, PhosphoSitePlus kinase-substrate dataset

Notation: residue and position, then seven residues on each side, with modifiable residues in lower case

Substrates (1):
- SLC9A3 (solute carrier family 9 member A3): S663 TMRKRLEsFKSAKLG (in vivo, human kinase); S554 TEGERRGsLAFIRSP (in vivo and in vitro, human kinase); S607 SLEQRRRsVRDAEDV (in vivo and in vitro, human kinase)
